Pathway figure: Molecular mechanisms of the cGAS/STING pathway as a senescence-associated DNA damage sensor and inflammation trigger
Paper: The cGAS/STING pathway: a sensor of senescence-associated DNA damage and trigger of inflammation in early age-related macular degeneration. Yan Wu, et al. Clin Interv Aging. 2019;14:1277-1283. PMC6628971, F1
Text mining of the figure suggests these Homo sapiens genes: IRF3, TBK1, CGAS, RPE

Caption: Molecular mechanisms of the cGAS/STING pathway as a senescence-associated DNA damage sensor and inflammation trigger. DNA is exposed to both exogenous and endogenous harmful factors, such as chemicals, radiation and different kinds of metabolic products. DNA damage includes nuclear DNA and mitochondrial DNA (mtDNA) damage. The cGAS/STING pathway is a cytoplasmic DNA sensor, and activation of the cGAS/STING pathway leads to two independent downstream pathways: type I IFNs through IRF3 and proinflammatory responses through NFκB16. Both the IRF3- and NF-κB-dependent pathways lead to the production of inflammatory growth factors and cytokines, leading to SASP.Abbreviations: SASP, senescence-associated secretory phenotype; RPE, retinal pigmented epithelium; ER, endoplasmic reticulum; ROS, reactive oxygen species.
